# NTRK2

Organism: Mus musculus
Source: iPTMnet
Note: the organism is that of the substrates

Substrates (phosphorylation sites) (1):
- Tiam1 (T cell lymphoma invasion and metastasis 1): Y829 (UniProt); PMID 16801538
